CD46 (CD46 molecule, complement regulatory protein)
Signalling relations curated in SPIKE. Organism: Homo sapiens.

- Interacts with: SRC (IP) [PMID 16189514]; TSPAN4 (IP) [PMID 16189514]; ITGB1 (IP) [PMID 16189514]